MNXR184861: reaction in the MetaNetX namespace

Reaction: a (4Z,7Z,10Z,13Z,16Z,19Z)-docosahexaenoyl-containing glycerolipid + 2 FERRICYTOCHROME-B5 + 2 H2O = a (7Z,10Z,13Z,16Z,19Z)-docosapentaenoyl-containing glycerolipid + 2 FERROCYTOCHROME-B5 + O2
Not balanced or not checked.
Compounds:
- a (4Z,7Z,10Z,13Z,16Z,19Z)-docosahexaenoyl-containing glycerolipid (MNXM146694; chebi:88267), C22H31O*, charge 0, SMILES [*]C(=O)CC/C=C\C/C=C\C/C=C\C/C=C\C/C=C\C/C=C\CC
- FERRICYTOCHROME-B5 (MNXM726595; seedM:cpd27029), C34H30FeN4O4*, charge -1, SMILES [*][Fe-]123N4C5=CC6=C(C=C)C(C)=C(C=C7C(C)=C(CCC(=O)[O-])C(=[N+]71)[CH+]C1=C(CCC(=O)[O-])C(C)=C(C=C4C(C=C)=C5C)N12)N63
- H2O (WATER; mnx:WATER), H2O, charge 0, SMILES [H]O[H]
- a (7Z,10Z,13Z,16Z,19Z)-docosapentaenoyl-containing glycerolipid (MNXM146705; chebi:88266), C22H33O*, charge 0, SMILES [*]C(=O)CCCCC/C=C\C/C=C\C/C=C\C/C=C\C/C=C\CC
- FERROCYTOCHROME-B5 (MNXM726613; seedM:cpd27031), C34H30FeN4O4*, charge -2, SMILES [*][Fe-2]123N4C5=CC6=C(C=C)C(C)=C(C=C7C(C)=C(CCC(=O)[O-])C(=[N+]71)[CH+]C1=C(CCC(=O)[O-])C(C)=C(C=C4C(C=C)=C5C)N12)N63
- O2 (MNXM735438; chebi:15379), O2, charge 0, SMILES O=O

The same reaction in each source database:
- ModelSEED rxn42914: O2 + 2 H+ + 2 FERROCYTOCHROME-B5 + CPD-17354 = 2 H2O + 2 FERRICYTOCHROME-B5 + CPD-17355
